MFN1
Type: protein
Organism: Homo sapiens
Identifier: Q8IWA4
Protein name: Mitofusin-1

Curated causal relations that act on it:
1. ERK1/2 (protein family: MAPK3, MAPK1) up-regulates the activity of MFN1 by phosphorylation at Thr562 (LPRSLASTPTAPTTP).
  Evidence (PMID 25801171; Mus musculus, MEF cell): Finally, in Mfn1 -/- cells re-expressing the MFN1 T562A mutant, phosphorylation was undetectable even in the presence of EGF. Taken together, these data indicate that ERK phosphorylates MFN1 at T562.
2. PRKCB (Protein kinase C beta type) down-regulates the activity of MFN1 by phosphorylation at Ser86 (AFFGRTSsGKSSVIN).
  Evidence (PMID 30659190; in vitro; done): Here we report that βIIPKC accumulates on the mitochondrial outer membrane and phosphorylates mitofusin 1 (Mfn1) at serine 86. Mfn1 phosphorylation results in partial loss of its GTPase activity and in a buildup of fragmented and dysfunctional mitochondria in heart failure.
3. AMFR (E3 ubiquitin-protein ligase AMFR) destabilizes MFN1 by polyubiquitination.
  Evidence (PMID 23427266; Chlorocebus aethiops, COS-7 cell): Gp78 induces ubiquitylation and proteasomal degradation of Mfn1 and Mfn2.
4. MARCHF5 (E3 ubiquitin-protein ligase MARCHF5) destabilizes MFN1 by ubiquitination.
  Evidence (PMID 20103533; Homo sapiens, HeLa cell): MARCH5, a mitochondrial E3 ubiquitin ligase, has been identified as a molecule that binds mitochondrial fission 1 protein (hFis1), dynamin-related protein 1 (Drp1) and mitofusin 2 (Mfn2), key proteins in the control of mitochondrial fission and fusion. Notably, a significant increase in Mfn1 level, but not Mfn2, Drp1 or hFis1 levels, was observed in MARCH5-depleted cells, indicating that Mfn1 is a major ubiquitylation substrate.
  Evidence (PMID 23253261; Homo sapiens): Mfn1 is ubiquitylated by MARCH5 at G 2 / M phase and degraded in a proteasome dependent manner.
5. PINK1 (Serine/threonine-protein kinase PINK1, mitochondrial) down-regulates the quantity of MFN1 by ubiquitination (indirect).
  Evidence (PMID 20871098; Homo sapiens, SH-SY5Y cell): Ubiquitination of MFN-1 or MFN-2 was induced in untransfected cells and cells transfected with control siRNA. However, ubiquitination of MFN-1 and MFN-2 was significantly reduced when treated with either PINK1 siRNA combination. These results suggest that PINK1 is required for the ubiquitination of MFN-1 and MFN-2.
6. PRKN (E3 ubiquitin-protein ligase parkin) down-regulates the quantity of MFN1 by ubiquitination.
  Evidence (PMID 20871098; Homo sapiens, SH-SY5Y cell): Parkin and PINK1 are required for ubiquitination of MFN-1 and MFN-2. Decreases in MFN-1 and MFN-2 protein levels seen at later timepoints are difficult to interpret as it is unclear whether this is due to degradation by the proteasome and/or loss of whole mitochondria by mitophagy.